MNXR173355: Strictosidine beta-D-glucohydrolase

Reaction: alpha-D-glucose (MNXM1105027) + strictosidine aglycone (MNXM3362) = 3alpha(S)-strictosidine (MNXM728173) + H2O (WATER)
Mass and charge balanced.
Compounds:
- alpha-D-glucose (MNXM1105027; chebi:17925), C6H12O6, charge 0, SMILES OC[C@H]1O[C@H](O)[C@H](O)[C@@H](O)[C@@H]1O
- strictosidine aglycone (MNXM3362; chebi:58012), C21H25N2O4, charge 1, SMILES C=C[C@H]1[C@H](O)OC=C(C(=O)OC)[C@H]1C[C@@H]1[NH2+]CCC2=C1NC1=C2C=CC=C1
- 3alpha(S)-strictosidine (MNXM728173; chebi:58193), C27H35N2O9, charge 1, SMILES C=C[C@H]1[C@H](O[C@@H]2O[C@H](CO)[C@@H](O)[C@H](O)[C@H]2O)OC=C(C(=O)OC)[C@H]1C[C@@H]1[NH2+]CCC2=C1NC1=CC=CC=C12
- H2O (WATER; mnx:WATER), H2O, charge 0, SMILES [H]O[H]
EC numbers: 3.2.1.105 (3alpha(S)-strictosidine beta-glucosidase)

The same reaction in each source database:
- ModelSEED rxn15432 (Strictosidine beta-D-glucohydrolase; R03820): H2O + Strictosidine = Strictosidine aglycone + alpha-D-Glucose
